Regulon: CueR regulon
Organism: Shewanella woodyi ATCC 51908
Source: RegPrecise 3
Regulator type: Transcription factor
Regulation mode: activator (repressor)
Size: 2 genes in 2 operons
Method: comparative genomics reconstruction; positions are relative to the first gene's start codon
Biological process: Copper resistance
Effector: Copper ion, (Cu+)
Regulator family: MerR
Regulator locus tag: Swoo_3192
Regulog: CueR - Shewanellaceae

Regulated operons:
Operon cueR
  Site: TGTCTCCCCTTATGGGAGGGT at -60 (score 5.8)
  cueR (Swoo_3192): Copper-responsive transcriptional regulator, MerR family
Operon copA
  Site: ACCCTCCCATAAGGGGAGACA at -81 (score 5.8)
  copA (Swoo_3191): Copper-translocating P-type ATPase (EC 3.6.3.4)
